MNXR118733: acid phosphatase

Reaction: adenosine + phosphate = adenosine 2'-phosphate + H2O
Mass and charge balanced.
EC numbers: 3.1.3; 3.1.3.2 (acid phosphatase); 3.1.3.25 (inositol-phosphate phosphatase); 3.1.3.31 (Deleted entry); 3.1.3.48 (protein-tyrosine-phosphatase)

The same reaction in each source database:
- MetaCyc RXN-14513: adenosine 2'-monophosphate + H2O => phosphate + adenosine
- Rhea 37343: adenosine 2'-phosphate + H2O = adenosine + phosphate
- SABIO-RK 10734: H2O + Adenosine 2'-phosphate = Phosphate + Adenosine
- ModelSEED rxn46602: H2O + AMP 2'-phosphate = Phosphate + Adenosine
